VCAN
Organism: Homo sapiens
Protein name: Versican core protein

Receptors in cell-cell communication lists:
1. CD44 (CD44 antigen): listed by Baccin 2019 (via LIANA), CellTalkDB, Cellinker (via LIANA), ConnectomeDB2025, EMBRACE (via LIANA), ICELLNET (via LIANA), ICELLNET v2, LIANA consensus, LRdb, NicheNet v2, OmniPath ligrecextra, Ramilowski 2015, connectomeDB2020, iTALK; ECM interaction; secreted ligand; literature supported; PMID 10950950, 33961781
2. TLR2 (Toll-like receptor 2): listed by Baccin 2019 (via LIANA), CellTalkDB, Cellinker (via LIANA), ConnectomeDB2025, EMBRACE (via LIANA), ICELLNET v2, LIANA consensus, LRdb, NicheNet v2, OmniPath ligrecextra, Ramilowski 2015, connectomeDB2020, iTALK; Innate immune: TLR; secreted ligand; inferred from the human pair; literature supported; PMID 26711349, 19122641
3. SELP (P-selectin): listed by Baccin 2019 (via LIANA), CellTalkDB, Cellinker (via LIANA), ConnectomeDB2025, ICELLNET v2, LIANA consensus, LRdb, NicheNet v2, OmniPath ligrecextra, Ramilowski 2015, connectomeDB2020, iTALK; ECM interaction; secreted ligand; literature supported; PMID 10950950
4. EGFR (Epidermal growth factor receptor): listed by Baccin 2019 (via LIANA), CellTalkDB, Cellinker (via LIANA), EMBRACE (via LIANA), LIANA consensus, LRdb, NicheNet v2, OmniPath ligrecextra, Ramilowski 2015, connectomeDB2020, iTALK; secreted ligand; literature supported; PMID 16045811
5. ITGB1 (Integrin beta-1): listed by CellTalkDB, Cellinker (via LIANA), ConnectomeDB2025, EMBRACE (via LIANA), LIANA consensus, LRdb, NicheNet v2, OmniPath ligrecextra, Ramilowski 2015, connectomeDB2020, iTALK; secreted ligand; literature supported; PMID 11805102
6. SELL (L-selectin): listed by Baccin 2019 (via LIANA), CellTalkDB, EMBRACE (via LIANA), ICELLNET v2, LIANA consensus, LRdb, NicheNet v2, OmniPath ligrecextra, Ramilowski 2015, iTALK; ECM interaction; putative; PMID 10950950, 32196115, 10221651
7. ITGA4 (Integrin alpha-4): listed by CellTalkDB, Cellinker (via LIANA), EMBRACE (via LIANA), LIANA consensus, LRdb, NicheNet v2, OmniPath ligrecextra, Ramilowski 2015, iTALK; literature supported; PMID 11083865
8. TLR1 (Toll-like receptor 1): listed by CellTalkDB, EMBRACE (via LIANA), LIANA consensus, LRdb, OmniPath ligrecextra, Ramilowski 2015, iTALK; putative; PMID 32196115
9. SELPLG (P-selectin glycoprotein ligand 1): listed by Cellinker (via LIANA), NicheNet v2
10. COL1A1 (Collagen alpha-1(I) chain): listed by Cellinker (via LIANA)
11. COL1A2 (Collagen alpha-2(I) chain): listed by Cellinker (via LIANA)
12. FN1 (Fibronectin): listed by Cellinker (via LIANA)
13. LDLR (Low-density lipoprotein receptor): listed by Cellinker (via LIANA)
14. TLR3 (Toll-like receptor 3): listed by Cellinker (via LIANA)
15. TLR6 (Toll-like receptor 6): listed by Cellinker (via LIANA)
16. TNC (Tenascin): listed by Cellinker (via LIANA)
17. TNR (Tenascin-R): listed by Cellinker (via LIANA)